RHEA:53072: 2-methoxy-17beta-estradiol + UDP-alpha-D-glucuronate = 2-methoxy-17beta-estradiol 3-O-(beta-D-glucuronate) + UDP + H(+)

Left side:
- 2-methoxy-17beta-estradiol [2-methoxy-17β-estradiol]: CHEBI:28955; formula C19H26O3, charge 0; SMILES COc1cc2c(cc1O)CC[C@@H]1[C@@H]2CC[C@]2(C)[C@@H](O)CC[C@@H]12
- UDP-alpha-D-glucuronate [UDP-α-D-glucuronate(3−)]: CHEBI:58052; formula C15H19N2O18P2, charge -3; SMILES O=C([O-])[C@H]1O[C@H](OP(=O)([O-])OP(=O)([O-])OC[C@H]2O[C@@H](n3ccc(=O)[nH]c3=O)[C@H](O)[C@@H]2O)[C@H](O)[C@@H](O)[C@@H]1O
Right side:
- 2-methoxy-17beta-estradiol 3-O-(beta-D-glucuronate) [2-methoxy-17β-estradiol 3-O-(β-D-glucuronide)(1−)]: CHEBI:136974; formula C25H33O9, charge -1; SMILES COc1cc2c(cc1O[C@@H]1O[C@H](C(=O)[O-])[C@@H](O)[C@H](O)[C@H]1O)CC[C@@H]1[C@@H]2CC[C@]2(C)[C@@H](O)CC[C@@H]12
- UDP [UDP(3−)]: CHEBI:58223; formula C9H11N2O12P2, charge -3; SMILES O=c1ccn([C@@H]2O[C@H](COP(=O)([O-])OP(=O)([O-])[O-])[C@@H](O)[C@H]2O)c(=O)[nH]1
- H(+) [hydron]: CHEBI:15378; formula H, charge 1; SMILES [H+]
Reaction SMILES (left to right): [H][C@@]12CCC3=C(C=C(OC)C(O)=C3)[C@@]1([H])CC[C@]1(C)[C@@H](O)CC[C@@]21[H].O=C1C=CN([C@@H]2O[C@H](COP(=O)([O-])OP(=O)([O-])O[C@H]3O[C@H](C(=O)[O-])[C@@H](O)[C@H](O)[C@H]3O)[C@@H](O)[C@H]2O)C(=O)N1>>[H][C@@]12CCC3=C(C=C(OC)C(O[C@@H]4O[C@H](C(=O)[O-])[C@@H](O)[C@H](O)[C@H]4O)=C3)[C@@]1([H])CC[C@]1(C)[C@@H](O)CC[C@@]21[H].O=C1C=CN([C@@H]2O[C@H](COP(=O)([O-])OP(=O)([O-])[O-])[C@@H](O)[C@H]2O)C(=O)N1.[H+]
Status: approved, chemically balanced.
Gene Ontology function: GO:0015020 glucuronosyltransferase activity
Specific form of: alcohol glucuronate acceptor + UDP-alpha-D-glucuronate = a beta-D-glucuronoside + UDP + H(+) (RHEA:63692)

Enzymes curated in Swiss-Prot (5 proteins, 3 organisms):
- Homo sapiens (Human): UGT1A1, UDP-glucuronosyltransferase 1A1 (P22309; physiological direction left-to-right; experimental; PMID:15472229); UGT1A8, UDP-glucuronosyltransferase 1A8 (Q9HAW9; physiological direction left-to-right; experimental; PMID:15472229)
- Mus musculus (Mouse): Ugt1a1, UDP-glucuronosyltransferase 1A1 (Q63886; physiological direction left-to-right; by similarity)
- Rattus norvegicus (Rat): Ugt1a1, UDP-glucuronosyltransferase 1A1 (Q64550; physiological direction left-to-right; by similarity); Ugt1a8, UDP-glucuronosyltransferase 1A8 (Q64634; physiological direction left-to-right; by similarity)

Literature: PMID:15472229
